Reaction: acetyl-CoA:L-leucine N-acetyltransferase
KEGG reaction R01089

Equation:
Acetyl-CoA + L-Leucine <=> CoA + N-Acetyl-L-leucine

Compounds:
* CoA (C00010, C21H36N7O16P3S)
* Acetyl-CoA (C00024, C23H38N7O17P3S)
* L-Leucine (C00123, C6H13NO2)
* N-Acetyl-L-leucine (C02710, C8H15NO3)

Substrate-product pairs:
* CoA / Acetyl-CoA (RC00004)
* L-Leucine / N-Acetyl-L-leucine (RC00064)

Enzymes:
* leucine N-acetyltransferase (EC 2.3.1.66)

Cross-references:
* RHEA: 20092
